Ortholog: bestrophin-3
KEGG ortholog K13880
Symbol: BEST3, VMD2L3

## Functional classification
  KEGG Orthology (KO) > Brite Hierarchies > Protein families: signaling and cellular processes > Transporters
  Transporters > Other transporters > Pores ion channels

## Genes in model organisms
  Homo sapiens (human): BEST3
  Mus musculus (house mouse): Best3
  Rattus norvegicus (rat): Best3

## Cross-references
  GO: 0005254
  TC: 1.A.46.1.4

## References
  O'Driscoll KE et al. Expression, localization, and functional properties of Bestrophin 3 channel isolated from mouse heart. Am J Physiol Cell Physiol 295:C1610-24 (2008) doi:10.1152/ajpcell.00461.2008
